# Transferred to 3.5.99.16
EC 4.3.3.4
Class: Lyases > Carbon-nitrogen lyases > Amine-lyases

[Comment]
Transferred entry: deacetylipecoside synthase. Now EC 3.5.99.16, deacetylipecoside synthase

[History]
EC 4.3.3.4 created 2000, deleted 2024
